MNXR115490: coagulation factor Xa

Reaction: a prothrombin (MNXM12792) + H2O (WATER) = Thrombin (MNXM13038) + N-terminal L-alpha-amino-acid residue (MNXM729029) + C-terminal proteinogenic amino-acid residue (MNXM729060)
Not balanced or not checked.
EC numbers: 3.4.21.6 (coagulation factor Xa); 3.4.21.60 (scutelarin)

The same reaction in each source database:
- MetaCyc 3.4.21.6-RXN: H2O + a prothrombin => a peptide + a thrombin + a peptide
- MetaCyc 3.4.21.60-RXN: a prothrombin + H2O => a peptide + a thrombin + a peptide
